References for The Hydroxy/Aromatic Amino Acid Permease (HAAAP) Family (TC 2.A.42)

Goss, T.J., H.P. Schweizer, and P. Datta. (1988). Molecular characterization of the tdc operon of Escherichia coli K-12. J. Bacteriol. 170: 5352-5359.
Gu, P., F. Yang, F. Li, Q. Liang, and Q. Qi. (2013). Knocking out analysis of tryptophan permeases in Escherichia coli for improving L-tryptophan production. Appl. Microbiol. Biotechnol. 97: 6677-6683.
Katayama, T., H. Suzuki, T. Koyanagi, and H. Kumagai. (2002). Functional analysis of the Erwinia herbicola tutB gene and its product. J. Bacteriol. 184: 3135-3141.
Loddeke, M., B. Schneider, T. Oguri, I. Mehta, Z. Xuan, and L. Reitzer. (2017). Anaerobic Cysteine Degradation and Potential Metabolic Coordination in Salmonella enterica and Escherichia coli. J. Bacteriol. 199:.
Samsonov, V.V., V.V. Samsonov, and S.P. Sineoky. (2002). DcrA and dcrB Escherichia coli genes can control DNA injection by phages specific for BtuB and FhyA receptors. Res. Microbiol. 153: 639-646.
Sarsero, J.P. and A.J. Pittard. (1995). Membrane topology analysis of Escherichia coli K-12 Mtr permease by alkaline phosphatase and β-galactosidase fusions. J. Bacteriol. 177: 297-306.
Sarsero, J.P., P.J. Wookey, P. Gollnick, C. Yanofsky, and A.J. Pittard. (1991). A new family of integral membrane proteins involved in transport of aromatic amino acids in Escherichia coli. J. Bacteriol. 173: 3231-3234.
Shao, Z-Q, R.T. Lin, and E.B. Newman. (1994). Sequencing and characterization of the sdaCgene and identification of the sdaCBoperon in Escherichia coli K-12. Eur. J. Biochem. 222: 901-907.
Wookey, P.J. and A.J. Pittard. (1988). DNA sequence of the gene (tyrP) encoding the tyrosine-specific transport system of Escherichia coli. J. Bacteriol. 170: 4946-4949.
Zhao, Z., J.Y. Ding, W.H. Ma, N.Y. Zhou, and S.J. Liu. (2012). Identification and characterization of γ-aminobutyric acid uptake system GabPCg (NCgl0464) in Corynebacterium glutamicum. Appl. Environ. Microbiol. 78: 2596-2601.